Zfand5 (MGI:MGI:1278334)
GO-CAM causal activity model. Organism: Mus musculus.

Annotated activities:
- Zfand5 acts causally upstream of or within face development [PMID 17143286]
- Zfand5 acts causally upstream of or within fibroblast migration [PMID 17143286]
- Zfand5 acts causally upstream of or within vasculature development [PMID 17143286]
- Zfand5 acts causally upstream of or within skeletal system morphogenesis [PMID 17143286]
- Zfand5 acts causally upstream of or within in utero embryonic development [PMID 17143286]
- Zfand5 acts causally upstream of or within smooth muscle tissue development [PMID 17143286]
- Zfand5 acts causally upstream of or within platelet-derived growth factor receptor signaling pathway [PMID 17143286]
- Zfand5 acts causally upstream of or within respiratory system process [PMID 17143286]